Hexacosanoyl-CoA (cpd15241) in ModelSEED biochemistry

formula C47H83N7O17P3S, charge -3, mass 1142.0

Synonyms: Hexacosanoyl-CoA (n-C26:0CoA)

BiGG hexccoa

Formed in:
- ATP + CoA + H+ + hexacosanoate <=> PPi + AMP + Hexacosanoyl-CoA (rxn09445)
- CoA + 2 H+ + hexacosanoate <=> H2O + Hexacosanoyl-CoA (rxn10638)
- Hexacosanoyl-CoA [inside] <=> Hexacosanoyl-CoA [outside] (rxn13312)
Consumed in:
- O2 + Hexacosanoyl-CoA <=> H2O2 + trans-Hexacos-2-enoyl-CoA (rxn09474)
- Phytosphingosine + Hexacosanoyl-CoA <=> CoA + 2 H+ + Ceramide-2 Phytosphingosine:n-C26:0) (rxn09602)
- Sphinganine + Hexacosanoyl-CoA <=> CoA + 2 H+ + Ceramide-1 Sphinganine:n-C26:0) (rxn09606)
- CO2 + Hexacosanoyl-CoA <=> H2O + carboxy hexacosanoyl-CoA (rxn10639)
- 0.02 Palmitoyl-CoA + 0.03 strcoa + 0.015 Myristoyl-CoA + 0.01 Episterol + 0.655 Hexadecenoyl-CoA + 0.01 Hexacosanoyl-CoA + 0.27 Octadecenoyl-CoA <=> CoA + 0.935 H+ + 0.01 episterol ester, yeast-specific (rxn13254)
- 0.02 Palmitoyl-CoA + 0.03 strcoa + 0.01 Ergosterol + 0.015 Myristoyl-CoA + 0.655 Hexadecenoyl-CoA + 0.01 Hexacosanoyl-CoA + 0.27 Octadecenoyl-CoA <=> CoA + 0.01 ergosterol-ester (rxn13257)
- 0.02 Palmitoyl-CoA + 0.03 strcoa + 0.015 Myristoyl-CoA + 0.01 Fecosterol + 0.655 Hexadecenoyl-CoA + 0.01 Hexacosanoyl-CoA + 0.27 Octadecenoyl-CoA <=> CoA + 0.935 H+ + 0.01 fecosterol ester, yeast-specific (rxn13287)
- 0.02 Palmitoyl-CoA + 0.03 strcoa + 0.01 Lanosterol + 0.015 Myristoyl-CoA + 0.655 Hexadecenoyl-CoA + 0.01 Hexacosanoyl-CoA + 0.27 Octadecenoyl-CoA <=> CoA + 0.935 H+ + 0.01 lanosterol ester, yeast-specific (rxn13335)
- 0.02 Palmitoyl-CoA + 0.03 strcoa + 0.015 Myristoyl-CoA + 0.01 Zymosterol + 0.655 Hexadecenoyl-CoA + 0.01 Hexacosanoyl-CoA + 0.27 Octadecenoyl-CoA <=> CoA + 0.935 H+ + 0.01 zymosterol ester, yeast-specific (rxn13416)
- CO2 + Hexacosanoyl-CoA <=> H+ + carboxy hexacosanoyl-CoA (rxn13423)